ModelSEED biochemistry: compounds

Annuloline (cpd07456): formula C20H19NO4, charge 0, mass 337.0; SMILES COc1ccc(-c2cnc(/C=C/c3ccc(OC)c(OC)c3)o2)cc1; InChIKey VGJRJYYLGKAWDE-VZUCSPMQSA-N; KEGG C10570
Aspergillic acid (cpd07457): formula C12H19N2O2, charge -1, mass 224.0; SMILES CCC(C)c1cnc(CC(C)C)c(=O)n1[O-]; InChIKey RSRCSSXRDVGSNA-UHFFFAOYSA-N; KEGG C10571
Balsoxine (cpd07458): formula C17H15NO3, charge 0, mass 281.0; SMILES COc1ccc(-c2cnc(-c3ccccc3)o2)cc1OC; InChIKey VABIMQUXFWWAPI-UHFFFAOYSA-N; synonyms 2-Phenyl-5-(3,4-dimethoxyphenyl)oxazole; KEGG C10572
Calycanthine (cpd07459): formula C22H26N4, charge 0, mass 346.0; SMILES CN1CC[C@]23c4ccccc4N[C@H]1[C@]21CCN(C)[C@H]3Nc2ccccc21; InChIKey XSYCDVWYEVUDKQ-GXRSIYKFSA-N; KEGG C10573
Futoquinol (cpd07460): formula C21H22O5, charge 0, mass 354.0; SMILES C=CCC1=CC(OC)(/C(C)=C/c2ccc3c(c2)OCO3)C(OC)=CC1=O; InChIKey AOZTYYBGNNXAOI-NTEUORMPSA-N; KEGG C10574
Candicine (cpd07461): formula C11H18NO, charge 1, mass 180.0; SMILES C[N+](C)(C)CCc1ccc(O)cc1; InChIKey PTOJXIKSKSASRB-UHFFFAOYSA-O; synonyms Ammonium, (p-hydroxyphenethyl)trimethyl-; KEGG C10575
Cannabisativine (cpd07462): formula C21H40N3O3, charge 1, mass 382.0; SMILES CCCCC[C@@H](O)[C@@H](O)[C@@H]1C=CC[C@H]2CC(=O)NCCCC[NH2+]CCCN21; InChIKey KZZKPJBKEJKNAK-HUUJSLGLSA-O; KEGG C10576
Casimiroedine (cpd07463): formula C21H27N3O6, charge 0, mass 417.0; SMILES CN(CCc1cn([C@@H]2O[C@H](CO)[C@@H](O)[C@H](O)[C@H]2O)cn1)C(=O)/C=C/c1ccccc1; InChIKey CSFQQZOIHVWGMN-BBAXEOEJSA-N; KEGG C10577
Celabenzine (cpd07464): formula C23H29N3O2, charge 0, mass 380.0; SMILES O=C1C[C@@H](c2ccccc2)NCCCCN(C(=O)c2ccccc2)CCCN1; InChIKey LSYKFBZWBDMZLQ-NRFANRHFSA-N; KEGG C10578
Taxol B (cpd07465): formula C45H53NO14, charge 0, mass 831.0; SMILES C/C=C(\C)C(=O)N[C@@H](c1ccccc1)[C@@H](O)C(=O)O[C@H]1C[C@@]2(O)[C@@H](OC(=O)c3ccccc3)C3[C@](C)(C(=O)[C@H](OC(C)=O)C(=C1C)C2(C)C)[C@@H](O)C[C@H]1OC[C@@]31OC(C)=O; InChIKey DBXFAPJCZABTDR-UJLUYDJNSA-N; synonyms Cephalomannine; KEGG C10579
Cephalotaxine (cpd07466): formula C18H22NO4, charge 1, mass 315.0; SMILES COC1=C[C@]23CCC[NH+]2CCc2cc4c(cc2[C@@H]3[C@@H]1O)OCO4; InChIKey YMNCVRSYJBNGLD-KURKYZTESA-O; KEGG C10580
Cichorine (cpd07467): formula C10H11NO3, charge 0, mass 193.0; SMILES COc1c(C)c(O)cc2c1CNC2=O; InChIKey ICZVDXDXJQCDOJ-UHFFFAOYSA-N; KEGG C10581
Codonocarpine (cpd07468): formula C26H32N3O5, charge 1, mass 466.0; SMILES COc1cc2ccc1Oc1cc(ccc1O)/C=C/C(=O)NCCC[NH2+]CCCCNC(=O)/C=C/2; InChIKey FLRXCRYRYZPGPB-MKICQXMISA-O; KEGG C10582
Crinasiadine (cpd07469): formula C14H9NO3, charge 0, mass 239.0; SMILES O=c1[nH]c2ccccc2c2cc3c(cc12)OCO3; InChIKey NVOXRHIABFKYOT-UHFFFAOYSA-N; KEGG C10583
Crinasiatine (cpd07470): formula C22H17NO4, charge 0, mass 359.0; SMILES O=c1[nH]c2ccccc2c2cc3c(cc12)OC(Cc1ccc(O)cc1)CO3; InChIKey XFYYJHYSDXQMAE-UHFFFAOYSA-N; KEGG C10584
Vertine (cpd07471): formula C26H30NO5, charge 1, mass 436.0; SMILES COc1cc2c(cc1OC)[C@@H]1C[C@@H](OC(=O)/C=C\c3ccc(O)c-2c3)[C@H]2CCCC[NH+]2C1; InChIKey UBSAECZDGDZVCX-CZRXUGQMSA-O; synonyms Cryogenine; Lythran-12-one, 4'',5''-dimethoxy-2'-hydroxy-, (10-alpha)-; KEGG C10585
Cryptopleurine (cpd07472): formula C24H28NO3, charge 1, mass 377.0; SMILES COc1ccc2c3c(c4cc(OC)c(OC)cc4c2c1)C[C@H]1CCCC[NH+]1C3; InChIKey RSHYSOGXGSUUIJ-OAHLLOKOSA-O; KEGG C10586
Cynometrine (cpd07473): formula C16H19N3O2, charge 0, mass 285.0; SMILES CN1C[C@@H](c2cn(C)cn2)[C@H]([C@H](O)c2ccccc2)C1=O; InChIKey UJMVRXMFOYOOMI-NWANDNLSSA-N; KEGG C10587
Damascenine (cpd07474): formula C10H13NO3, charge 0, mass 195.0; SMILES CNc1c(OC)cccc1C(=O)OC; InChIKey ZRWJIZYZTLTXJI-UHFFFAOYSA-N; KEGG C10588
Decaline (cpd07475): formula C26H32NO5, charge 1, mass 438.0; SMILES COc1cc2c(cc1OC)[C@@H]1C[C@H](C[C@@H]3CCCC[NH+]31)OC(=O)CCc1ccc(cc1)O2; InChIKey PXXNTAGJWPJAGM-VCOUNFBDSA-O; synonyms Decalin; KEGG C10589
Elaeocarpidine (cpd07476): formula C17H22N3, charge 1, mass 267.0; SMILES c1ccc2c3c([nH]c2c1)[C@@H]1CC[NH+]2CCC[C@@H]2N1CC3; InChIKey MQDDWIVNNZPOCB-HOTGVXAUSA-O; KEGG C10590
(+)-Elaeocarpine (cpd07477): formula C16H20NO2, charge 1, mass 257.0; SMILES Cc1cccc2c1C(=O)[C@@H]1[C@H]3CCC[NH+]3CC[C@H]1O2; InChIKey DXTYYNIKCKARPP-UXIGCNINSA-O; KEGG C10591
Elaeokanine C (cpd07478): formula C12H22NO2, charge 1, mass 211.0; SMILES CCCC(=O)[C@@H]1[C@H]2CCC[NH+]2CC[C@@H]1O; InChIKey JWTAWEGUCCQPAM-USWWRNFRSA-O; KEGG C10592
Exserohilone (cpd07479): formula C20H22N2O6S2, charge 0, mass 450.0; SMILES CS[C@]12C[C@H]3C(=O)C=C[C@@H](O)[C@@H]3N1C(=O)[C@@]1(SC)C[C@H]3C(=O)C=C[C@@H](O)[C@@H]3N1C2=O; InChIKey FWPMSYUTOOUASJ-GFIYPFTLSA-N; KEGG C10593
Ficine (cpd07480): formula C20H19NO4, charge 0, mass 336.0; SMILES C[NH+]1CCCC1c1c([O-])cc(O)c2c(=O)cc(-c3ccccc3)oc12; InChIKey YTRPTVLTUWVLKO-UHFFFAOYSA-N; synonyms 4H-1-Benzopyran-4-one, 5,7-dihydroxy-8-(1-methyl-2-pyrrolidinyl)-2-phenyl-, (-)-; KEGG C10594
Glitoxin (cpd07481): formula C13H14N2O4S2, charge 0, mass 326.0; SMILES CN1C(=O)[C@]23CC4=CC=C[C@H](O)[C@H]4N2C(=O)[C@@]1(CO)SS3; InChIKey FIVPIPIDMRVLAY-RBJBARPLSA-N; synonyms Gliotoxin; KEGG C10595
Halfordinol (cpd07482): formula C14H10N2O2, charge 0, mass 238.0; SMILES Oc1ccc(-c2cnc(-c3cccnc3)o2)cc1; InChIKey FUXBKWOAAPDDGE-UHFFFAOYSA-N; KEGG C10596
Harringtonine (cpd07483): formula C28H38NO9, charge 1, mass 531.0; SMILES COC(=O)CC(O)(CCC(C)(C)O)C(=O)O[C@@H]1C(OC)=C[C@]23CCC[NH+]2CCc2cc4c(cc2[C@H]13)OCO4; InChIKey HAVJATCHLFRDHY-KSZYUSJVSA-O; KEGG C10597
Himbacine (cpd07484): formula C22H36NO2, charge 1, mass 345.0; SMILES C[C@@H]1OC(=O)[C@H]2C[C@H]3CCCC[C@@H]3[C@@H](/C=C/[C@@H]3CCC[C@@H](C)[NH+]3C)[C@@H]12; InChIKey FMPNFDSPHNUFOS-YKCJDCANSA-O; KEGG C10598
Homaline (cpd07485): formula C30H44N4O2, charge 2, mass 490.0; SMILES C[NH+]1CCCN(CCCCN2CCC[NH+](C)[C@H](c3ccccc3)CC2=O)C(=O)C[C@H]1c1ccccc1; InChIKey LNCIXDIFZNXBDP-NSOVKSMOSA-P; KEGG C10599
Ibotenic acid (cpd07486): formula C5H5N2O4, charge -1, mass 157.0; SMILES [NH3+]C(C(=O)[O-])c1cc(=O)[n-]o1; InChIKey QXNIKYCOLYCUFM-UHFFFAOYSA-M; KEGG C10600
Isoficine (cpd07487): formula C20H18NO4, charge -1, mass 336.0; SMILES C[NH+]1CCCC1c1c([O-])cc2oc(-c3ccccc3)cc(=O)c2c1[O-]; InChIKey OTHGANFGYSWHJH-UHFFFAOYSA-M; synonyms 4H-1-Benzopyran-4-one, 5,7-dihydroxy-6-(1-methyl-2-pyrrolidinyl)-2-phenyl-; KEGG C10601
Lilaline (cpd07488): formula C20H16NO7, charge -1, mass 382.0; SMILES CC1CC(c2c([O-])cc(O)c3c(=O)c(O)c(-c4ccc(O)cc4)oc23)NC1=O; InChIKey YDCRQLJCXBNURP-UHFFFAOYSA-M; KEGG C10602
Lunarine (cpd07489): formula C25H32N3O4, charge 1, mass 438.0; SMILES O=C1CC[C@]23C=CC(=O)NCCCC[NH2+]CCCNC(=O)/C=C/c4ccc(c2c4)O[C@@H]3C1; InChIKey YIWJEBPTHXRHQF-LLMLIWGDSA-O; KEGG C10603
Lythramine (cpd07490): formula C29H38NO5, charge 1, mass 480.0; SMILES COc1ccc2cc1-c1cc(ccc1O)CC[C@H]1C[C@H]3CCC[C@H](C[C@@H](OC(C)=O)CC2)[NH+]3CO1; InChIKey YODZWLPSGSZPHZ-NGSHPTGOSA-O; KEGG C10604
Maculosin (cpd07491): formula C14H16N2O3, charge 0, mass 260.0; SMILES O=C1N[C@@H](Cc2ccc(O)cc2)C(=O)N2CCC[C@@H]12; InChIKey LSGOTAXPWMCUCK-RYUDHWBXSA-N; synonyms Cyclo(L-Pro-L-Tyr); KEGG C10605
Maytansine (cpd07492): formula C34H46ClN3O10, charge 0, mass 691.0; SMILES COc1cc2cc(c1Cl)N(C)C(=O)C[C@H](OC(=O)[C@H](C)N(C)C(C)=O)[C@]1(C)O[C@H]1[C@H](C)[C@@H]1C[C@@](O)(NC(=O)O1)[C@H](OC)/C=C/C=C(\C)C2; InChIKey WKPWGQKGSOKKOO-RSFHAFMBSA-N; KEGG C10606
Mycosporine (cpd07493): formula C11H19NO6, charge 0, mass 261.0; SMILES COC1=C(NC(CO)CO)C[C@@](O)(CO)CC1=O; InChIKey VVTDHOIRNPCGTH-NSHDSACASA-N; synonyms mycosporine serinol; KEGG C10607; MetaCyc CPD-18782
Palustrine (cpd07494): formula C17H32N3O2, charge 1, mass 310.0; SMILES CC[C@H](O)[C@@H]1CC=C[C@@H]2CC(=O)NCCCC[NH2+]CCCN21; InChIKey YBZUGUWOQLUNKD-PMPSAXMXSA-O; KEGG C10608
Phyllospadine (cpd07495): formula C21H21NO6, charge 0, mass 383.0; SMILES COc1c([O-])c(C2CCC[NH+]2C)c2oc(-c3ccc(O)cc3)cc(=O)c2c1O; InChIKey MHPSUMPGWBYSSV-UHFFFAOYSA-N; KEGG C10609
Pilosine (cpd07496): formula C16H18N2O3, charge 0, mass 286.0; SMILES Cn1cncc1C[C@H]1COC(=O)[C@H]1[C@@H](O)c1ccccc1; InChIKey DZOVBAVEJYPSLL-CFVMTHIKSA-N; KEGG C10610
Pithecolobine (cpd07497): formula C22H49N4O, charge 3, mass 385.0; SMILES CCCCCCCCCC1CC(=O)NCCC[NH2+]CCCC[NH2+]CCC[NH2+]1; InChIKey QEGMJRQKNQFEEZ-UHFFFAOYSA-Q; KEGG C10611
Pleurostyline (cpd07498): formula C25H29N3O2, charge 0, mass 404.0; SMILES O=C1CC(c2ccccc2)NCCCCN2C(=O)C=Cc3ccccc3C2CCN1; InChIKey DKCWAFAXQGAJSD-UHFFFAOYSA-N; KEGG C10612
Porritoxin (cpd07499): formula C17H23NO4, charge 0, mass 305.0; SMILES COc1c(C)c(OCC=C(C)C)cc2c1CN(CCO)C2=O; InChIKey RKLUTDADUQVUMB-UHFFFAOYSA-N; KEGG C10613
Securinine (cpd07500): formula C13H16NO2, charge 1, mass 217.0; SMILES O=C1C=C2C=C[C@@H]3C[C@@]2(O1)[C@H]1CCCC[NH+]31; InChIKey SWZMSZQQJRKFBP-WZRBSPASSA-O; KEGG C10614
Shihunine (cpd07501): formula C12H14NO2, charge 1, mass 203.0; SMILES C[NH+]1CCCC12OC(=O)c1ccccc12; InChIKey YWAAZZCPWLHJAN-UHFFFAOYSA-O; KEGG C10615
(+)-Galbacin (cpd07502): formula C20H20O5, charge 0, mass 340.0; SMILES C[C@@H]1[C@@H](C)[C@H](c2ccc3c(c2)OCO3)O[C@H]1c1ccc2c(c1)OCO2; InChIKey QFUXQRHAJWXPGP-IIBDXVJDSA-N; KEGG C10616
Sirodesmin H (cpd07503): formula C20H26N2O8S, charge 0, mass 454.0; SMILES CC(=O)O[C@H]1[C@]2(O)C[C@]34S[C@](CO)(C(=O)N3[C@@H]2C[C@]12O[C@H](C)C(C)(C)C2=O)N(C)C4=O; InChIKey ITMLCHOGYDYPNT-OQIMMBKLSA-N; KEGG C10617
Sporidesmin (cpd07504): formula C18H20ClN3O6S2, charge 0, mass 473.0; SMILES COc1c(Cl)cc2c(c1OC)N(C)[C@@H]1N3C(=O)[C@@]4(C)SS[C@@]3(C(=O)N4C)[C@H](O)[C@]21O; InChIKey QTONANGUNATZOU-ICTVWZTPSA-N; KEGG C10618
Taxine A (cpd07505): formula C35H48NO10, charge 1, mass 642.0; SMILES CC(=O)O[C@H]1C[C@H]2[C@@H](OC(C)=O)/C=C3\C[C@](C)(C(=O)[C@H](O)C(=C1C)C2(C)C)[C@@H](O)C[C@@H]3OC(=O)[C@H](O)[C@H](c1ccccc1)[NH+](C)C; InChIKey KOTXAHKUCAQPQA-MCBQMXOVSA-O; KEGG C10619
(-)-Tylocrebrine (cpd07506): formula C24H28NO4, charge 1, mass 393.0; SMILES COc1cc2c3c(c4ccc(OC)c(OC)c4c2cc1OC)C[NH+]1CCC[C@H]1C3; InChIKey YFEPHJVWLFGWKH-AWEZNQCLSA-O; KEGG C10620
Rubschisandrin (cpd07507): formula C23H28O6, charge 0, mass 400.0; SMILES COc1cc2c(c(OC)c1OC)-c1c(cc3c(c1OC)OCO3)C[C@@H](C)[C@@H](C)C2; InChIKey RTZKSTLPRTWFEV-QWHCGFSZSA-N; synonyms (-)-gamma-Schizandrin; Gomisin L1 methyl ether; KEGG C10621
Grandisin (cpd07508): formula C24H32O7, charge 0, mass 432.0; SMILES COc1cc([C@H]2O[C@H](c3cc(OC)c(OC)c(OC)c3)[C@@H](C)[C@@H]2C)cc(OC)c1OC; InChIKey ZPINJJOPURFFNV-WJWAULOUSA-N; KEGG C10622
Tylophorine (cpd07509): formula C24H28NO4, charge 1, mass 393.0; SMILES COc1cc2c3c(c4cc(OC)c(OC)cc4c2cc1OC)C[NH+]1CCC[C@H]1C3; InChIKey SSEUDFYBEOIWGF-AWEZNQCLSA-O; KEGG C10623
Verruculotoxin (cpd07510): formula C15H20N2O, charge 0, mass 244.0; SMILES O=C1N[C@@H](Cc2ccccc2)CN2CCCC[C@@H]12; InChIKey CUANCTHYEDWUMU-KBPBESRZSA-N; KEGG C10624
Withasomnine (cpd07511): formula C12H12N2, charge 0, mass 184.0; SMILES c1ccc(-c2cnn3c2CCC3)cc1; InChIKey FOJCJLSJZFQCID-UHFFFAOYSA-N; KEGG C10625
Zinnimidine (cpd07512): formula C15H19NO3, charge 0, mass 261.0; SMILES COc1c(C)c(OCC=C(C)C)cc2c1CNC2=O; InChIKey DSOITGJEUKHAJN-UHFFFAOYSA-N; KEGG C10626
cis-Hinokiresinol (cpd07514): formula C17H16O2, charge 0, mass 252.0; SMILES C=C[C@@H](/C=C\c1ccc(O)cc1)c1ccc(O)cc1; InChIKey VEAUNWQYYMXIRB-XSHSDMCLSA-N; synonyms (7S)-(Z)-hinokiresinol; (7S)-cis-hinokiresinol; KEGG C10628; MetaCyc CPD-17604; reaction: 4-coumaryl-4-coumarate => CO2 + cis-Hinokiresinol (rxn43312)
Acronidine (cpd07515): formula C18H17NO4, charge 0, mass 311.0; SMILES COc1cc2nc3occc3c(OC)c2c2c1OC(C)(C)C=C2; InChIKey MUJFBNIGLPDCAE-UHFFFAOYSA-N; KEGG C10629
Honokiol (cpd07516): formula C18H18O2, charge 0, mass 266.0; SMILES C=CCc1ccc(O)c(-c2ccc(O)c(CC=C)c2)c1; InChIKey FVYXIJYOAGAUQK-UHFFFAOYSA-N; KEGG C10630
Acronycidine (cpd07517): formula C15H15NO5, charge 0, mass 289.0; SMILES COc1cc(OC)c2c(OC)c3ccoc3nc2c1OC; InChIKey XTCGYRFLVLFRGW-UHFFFAOYSA-N; synonyms Furo(2,3-b)quinoline, 4,5,7,8-tetramethoxy-; KEGG C10631
Acronine (cpd07518): formula C20H19NO3, charge 0, mass 321.0; SMILES COc1cc2c(c3c1c(=O)c1ccccc1n3C)C=CC(C)(C)O2; InChIKey SMPZPKRDRQOOHT-UHFFFAOYSA-N; synonyms Acronycine; KEGG C10632; reaction: Acronine => 1,3-Dihydroxy-N-methylacridone (rxn12116)